# NAT10
Organism: Homo sapiens
Protein name: RNA cytidine acetyltransferase

Receptors in cell-cell communication lists:
- CCR10 (C-C chemokine receptor type 10): listed by Kirouac 2010 (via LIANA), OmniPath ligrecextra; stimulation